GUCY1A3: innate immunity interactions
Curated in InnateDB. Organism: Homo sapiens.

- GUCY1A3 interacts with IRF8 (physical association; GUCY1A3 dna). chromatin immunoprecipitation assays, monocyte, histiocytic lymphoma cell, PMID 19801548